A biochemical reaction

Equation
2',3,4,4',6'-Peptahydroxychalcone 4'-O-glucoside + Oxygen <=> Bracteatin 6-O-glucoside + H2O

Compounds
- H2O (C00001, H2O)
- Oxygen (C00007, O2)
- 2',3,4,4',6'-Peptahydroxychalcone 4'-O-glucoside (C16408, C21H22O11)
- Bracteatin 6-O-glucoside (C16410, C21H20O12)

Substrate-product pairs
- 2',3,4,4',6'-Peptahydroxychalcone 4'-O-glucoside / Bracteatin 6-O-glucoside (RC02001)

Pathways
- Flavonoid biosynthesis (map00941)
- Biosynthesis of secondary metabolites (map01110)

Name of this reaction: 2',3,4,4',6'-peptahydroxychalcone 4'-O-glucoside:oxygen oxidoreductase
KEGG reaction R08009

Enzymes
- aureusidin synthase (EC 1.21.3.6)

Orthologs
- aureusidin synthase (AS1, K13079)

Cross-references
- RHEA: 34202
